Pathway figure: Targeting DNA Damage Response Pathway in Ovarian Clear Cell Carcinoma
Paper: Targeting DNA Damage Response Pathway in Ovarian Clear Cell Carcinoma. Oscar G. W. Wong, et al. Front Oncol. 2021;11:666815. PMC8560708, F3
Text mining of the figure suggests these Homo sapiens genes: RAD51, ATR, ATM, XRCC4, LIG4, ARID1A, AURKA, PLK1, TOP2A

Caption: ARID1A is involved in DDR through different mechanisms. ARID1A is implicated on both HR and NHEJ. On DNA double-strand breaks (DSB), ATR directly interacts and recruits ARID1A containing SWI/SNF complex, which serves to (i) reduce nucleosome density at the DSB and facilitate DNA end resection to create single-strand for RPA deposition. The RPA-covered single-strand DNA is necessary for RAD51-mediated homology search and strand invasion (). (ii) In addition, ARID1A is necessary for ATR activation, which, through CHK1, signals G2-M arrest (). (iii) In NHEJ, SWI/SNF complex is necessary for recruitment of Ku70/80 and XRCC4 at DSB. Thus, loss of ARID1A leads to reduced NHEJ activity (). (iv) ARID1A transcriptionally represses the mitosis driver kinase AURKA. In cells with ARID1A loss, AURKA-PLK1-CDC25C pathway is upregulated. In addition, CDC25C activity is negatively regulated by ARID1A–ATR–CHK pathway under DNA damage conditions, thereby strictly controlling the CDC25 activity in ARID1A WT cells. CDC25C activity is hence de-repressed in ARID1A mutated cells, leading to weakened G2-M checkpoint (). (v) In addition, SWI/SNF complex may recruit TOP2A to chromatin, which, through ATR and other mechanisms, may signal S and G2-M arrest. These factors might render tumor cells sensitive to small-molecule ATR inhibitors as these agents impair the ability of cells to mount adequate DDRs while at the same time accelerating mitotic entry ().
